Activation, Long term AHR receptor driven direct and indirect gene expression changes leads to Formation, Hepatocellular and Bile duct tumors
Key event relationship 876, AOP-Wiki
Upstream event: Activation, Long term AHR receptor driven direct and indirect gene expression changes
Downstream event: Formation, Hepatocellular and Bile duct tumors

Taxa (evidence): rodentia

Part of:
- Sustained AhR Activation leading to Rodent Liver Tumours (AOP 41)

Description:
Replacement of liver cells normally occurs by hepatocyte replication (Paku et al, 2001). However, KE#2 may produce sufficient liver damage that stem cell replication also contributes to hepatocyte replacement (Alison, 2005). KE#3, hyperplasia/proliferation likely includes both hepatocytes and liver stem cells. In humans, liver damage from a range of stressors (e.g., alcohol consumption) is relation to tumor development and, in general, increased stem cell replication appears to be associated with tumor formation (Tomasetti and Vogelstein, 2015).

Biological plausibility:
The quantitative relationship discussed in the MIE page and also presented on the KER page for MIE --> KE#2 is common to dioxin-like chemicals (NTP, 2006a, 2006b, 2006c, 2006d, 2006e, 2006f). Note the two plots on the left of the figure on the KER page for MIE --> KE#2 show the relationship between the MIE and the AO. Liver tumors in rodents occur with sustained activation of the AHR (NTP, 2006a, 2006b, 2006c, 2006d, 2006e, 2006f; Shimamoto et al. 2011).

Empirical evidence:
Many two-year bioassays of dioxin-like chemicals showed both sustained AHR activation measured by CYP induction as well as an extensive proliferative/regenerative response in the liver (NTP, 2006a, 2006b, 2006c, 2006d, 2006e, 2006f). The AO of liver tumors occurs toward the end of the lifespan and requires an MIE level of around 100 pbb-weeks.

Uncertainties and inconsistencies:
A large body of evidence cited throughout this AOP supports the relationship between the MIE and AO.

Quantitative understanding:
Figure 4: Indirect key event relationships. Sustained AHR activation was identified as the MIE and determined as the product of fractional AHR activation measured by CYP1A1 induction and time in weeks. The frequency of histopathology and tumors observed in rats in the NTP bioassays was plotted against sustained AHR activation. A) Relationships between the MIE and aspects of KE2 (hepatopathy and hyperplasia; all response shown as filled circles). B) Relationships between the MIE and the two tumor types representing the adverse outcome (AO) (responses shown as an X). The Hill coefficients, BMD21 and TDV21 values are shown in the table below. The values shown as open circles in the two plots in B show tumor responses in animals in the stop-exposure group that were exposed to the maximum DLC concentration for 31 weeks (see text for discussion). In each plot in B, three values, one each for TCDD, 4-PeCDF and PCB-126, are shown for the stop-exposure experiments and only two are not obscured by the other responses. The numerical ESA50 values are the half-maximal level of sustained AHR activation similar to an EC50 and described in the text.
The quantitative KER linking the sustained AHR activation to Hepatotoxicity/Hepatopathy is shown in Fig. 4 at the left. Indirect key event relationships. Sustained AHR activation was identified as the MIE and determined as the product of fractional AHR activation measured by CYP1A1 induction and time in weeks. The frequency of histopathology and tumors observed in rats in the NTP bioassays was plotted against sustained AHR activation. A) Relationships between the MIE and aspects of Hepatotoxicity/Hepatopathy and Cellular Proliferation / Hyperplasia; all response shown as filled circles). B) Relationships between the MIE and the two tumor types representing the adverse outcome (AO) (responses shown as an X). The Hill coefficients, BMD21 and TDV21 values are shown in the table below. The values shown as open circles in the two plots in B show tumor responses in animals in the stop-exposure group that were exposed to the maximum DLC concentration for 31 weeks. In each plot in B, three values, one each for TCDD, 4-PeCDF and PCB-126, are shown for the stop-exposure experiments and only two are not obscured by the other responses. The numerical ESA50 values are the half-maximal level of sustained AHR activation similar to an EC50 and described in the text.Using methods described in Simon et al. (2014), the transitional dose values of the sustained AHR activation index based on a 21% response level are shown in the table below Here, the transitional dose value is the projection from the 21% response level to the background response level using the slope of the dose-response at this same 21% response level (Sand et al., 2006; Simon et al., 2014). While not definitive thresholds, transitional dose values based on the 21% response level can be used as an approximation of a threshold. As noted, toxic hepatopathy includes a constellation of effects and the transitional dose value has the lowest value of the three effects representing the Hepatotoxicity/Hepatopathy and the Cellular Proliferation / Hyperplasia.
Hill Model parameters and Transitional Dose Values (TDV) for Hepatotoxicity/Hepatopathy, Cellular Proliferation / Hyperplasia and the occurrence of Hepatocellular and Bile Duct Tumors based on the Quantitative Measure of the MIE or Sustained AHR Activation in ppb-weeks
Endpoint | Hill Coeff. | Kd in SAA units | BMD21 in SAA units | TDV21 in SAA units
AO
Cholangiocarcinoma | 13.48 | 106.4 | 96.4 | 94.5
Hepatoellular Adenoma | 7.44 | 128.2 | 107.3 | 103.4
ESA50 (Fig. 4) is similar to an EC50 - it is the effective level of sustained AHR activation necessary to achieve a 50% response. As described, the level of sustained AHR activation can be calculated by multiplying the fractional level of AHR activation measured by CYP1A1 induction by the number of weeks of dosing. Bile duct hyperplasia occurs at a higher level of sustained AHR activation and oval cell hyperplasia at an even higher level (Fig. 5A, middle and bottom plots). The dose-response for oval cell hyperplasia is much steeper than the other two histopathological effects that comprise KE#3. Although speculative, this higher level of sustained AHR activation needed for bile duct hyperplasia may be the reason why Kociba et al. (1978) failed to observe bile duct tumors whereas they were observed in NTP (2006a). Possibly, the distinction between the two studies may be that dosage regimen (diet vs. gavage) or changes in the Sprague-Dawley strain over time. In the rats used in Kociba et al. (1978), the degree of sustained AHR activation needed for promotion of bile duct tumors may not have been achieved.

Taxonomic applicability:
This relationship occurs in rodents and possibly other animals but not in humans.

References:
Alison, M.R., 2005. Liver stem cells: implications for hepatocarcinogenesis. Stem Cell Rev. 1, 253-260.
NTP, 2006a. NTP technical report on the toxicology and carcinogenesis studies of 2,3,7,8-tetrachlorodibenzo-p-dioxin (TCDD) (CAS No. 1746-01-6) in female Harlan Sprague-Dawley rats (Gavage Studies). Natl. Toxicol. Program Tech. Rep. Ser. 4-232.
NTP, 2006b. NTP toxicology and carcinogenesis studies of 2,3,4,7,8- Pentachlorodibenzofuran (PeCDF) (CAS No. 57117-31-4) in female Harlan Sprague-Dawley rats (Gavage studies). Natl. Toxicol. Program Tech. Rep. Ser. 1-198.
NTP, 2006c. NTP toxicology and carcinogenesis studies of 3,3',4,4',5- pentachlorobiphenyl (PCB 126) (CAS No. 57465-28-8) in female Harlan Sprague-Dawley rats (Gavage Studies). Natl. Toxicol. Program Tech. Rep. Ser. 4-246.
NTP, 2006d. NTP technical report on the toxicology and carcinogenesis studies of 2,2',4,4',5,5'-hexachlorobiphenyl (PCB 153) (CAS No. 35065-27-1) in female Harlan Sprague-Dawley rats (Gavage studies). Natl. Toxicol. Program Tech. Rep. Ser. 4-168.
NTP, 2006e. NTP toxicology and carcinogenesis studies of a binary mixture of 3,3' ,4,4' ,5-Pentachlorobiphenyl (PCB 126) (CAS No. 57465-28-8) and 2,20,4,40,5,50-Hexachlorobiphenyl (PCB 153) (CAS No. 35065-27-1) in female Harlan Sprague-Dawley rats (Gavage studies). Natl. Toxicol. Program Tech. Rep. Ser. 1-258.
NTP, 2006f. NTP toxicology and carcinogenesis studies of a mixture of 2,3,7,8- tetrachlorodibenzo-p-dioxin (TCDD) (CAS No. 1746-01-6), 2,3,4,7,8- pentachlorodibenzofuran (PeCDF) (CAS No. 57117-31-4), and 3,3',,4,4' ,5- pentachlorobiphenyl (PCB 126) (CAS No. 57465-28-8) in female Harlan Sprague-Dawley rats (Gavage studies). Natl. Toxicol. Program Tech. Rep. Ser. 1-180.
Paku, S., Schnur, J., Nagy, P., Thorgeirsson, S.S., 2001. Origin and structural evolution of the early proliferating oval cells in rat liver. Am. J. Pathol. 158, 1313-1323.
Shimamoto, K., Dewa, Y., Ishii, Y., Kemmochi, S., Taniai, E., Hayashi, H., Imaoka, M., Morita, R., Kuwata, K., Suzuki, K., Shibutani, M., Mitsumori, K., 2011. Indole-3-carbinol enhances oxidative stress responses resulting in the induction of preneoplastic liver cell lesions in partially hepatectomized rats initiated with diethylnitrosamine. Toxicology. 283, 109-17.
Tomasetti, C., Vogelstein, B., 2015. Cancer etiology. Variation in cancer risk among tissues can be explained by the number of stem cell divisions. Science 347, 78-81.